Organism: Clostridium botulinum (strain Okra / Type B1)

Sub-pathway: N-acetyl-alpha-D-glucosamine 1-phosphate from alpha-D-glucosamine 6-phosphate (route II)
Step 2 of 2: Bifunctional protein GlmU, gene glmU (CLD_0938), UniProt B1IH02, EC 2.7.7.23, 2.3.1.157
  alpha-D-glucosamine 1-phosphate + acetyl-CoA = N-acetyl-alpha-D-glucosamine 1-phosphate + CoA + H(+) [RHEA:13725]
  N-acetyl-alpha-D-glucosamine 1-phosphate + UTP + H(+) = UDP-N-acetyl-alpha-D-glucosamine + diphosphate [RHEA:13509]
  Cofactors: Mg(2+)
  Location: Cytoplasm
  Evidence for the pathway: by sequence model

Sub-pathway: UDP-N-acetyl-alpha-D-glucosamine from N-acetyl-alpha-D-glucosamine 1-phosphate
Step 1 of 1: Bifunctional protein GlmU, gene glmU (CLD_0938), UniProt B1IH02, EC 2.7.7.23, 2.3.1.157
  alpha-D-glucosamine 1-phosphate + acetyl-CoA = N-acetyl-alpha-D-glucosamine 1-phosphate + CoA + H(+) [RHEA:13725]
  N-acetyl-alpha-D-glucosamine 1-phosphate + UTP + H(+) = UDP-N-acetyl-alpha-D-glucosamine + diphosphate [RHEA:13509]
  Cofactors: Mg(2+)
  Location: Cytoplasm
  Evidence for the pathway: by sequence model

Pathway: UDP-N-acetyl-alpha-D-glucosamine biosynthesis (nucleotide-sugar biosynthesis) in Clostridium botulinum (strain Okra / Type B1).
